Curated chemical-gene interactions, Comparative Toxicogenomics Database
Organism: Homo sapiens

The compound results in increased expression of protein:
- CDKN1A, RB1, TP53 (PMID 39674444)

The compound results in decreased expression of protein:
- MTOR, PIK3CA (PMID 39674444)

Interactions in context:
- the compound results in increased expression of and results in increased cleavage of CASP3 protein (PMID 39674444)
- the compound results in decreased expression of and results in decreased phosphorylation of MAPK1 protein (PMID 39674444)
- the compound results in decreased expression of and results in decreased phosphorylation of MAPK3 protein (PMID 39674444)

Effects on cell and tissue processes:
- 2-methyl-2H-pyrazole-3-carboxylic acid (2-methyl-4-o-tolylazophenyl)amide inhibits the reaction [the compound results in increased cell death], in Brain, Cell Line, Tumor (PMID 39674444)
- the compound results in increased cell death, in Brain, Cell Line, Tumor (PMID 39674444)
- CASP3 protein affects the reaction [the compound results in increased cell death], in Brain, Cell Line, Tumor (PMID 39674444)
- 2-methyl-2H-pyrazole-3-carboxylic acid (2-methyl-4-o-tolylazophenyl)amide inhibits the reaction [the compound results in decreased cell population proliferation], in Brain, Cell Line, Tumor (PMID 39674444)
- the compound inhibits the reaction [EGF protein results in increased cell population proliferation], in Brain, Cell Line, Tumor (PMID 39674444)
- the compound results in decreased cell population proliferation, in Brain, Cell Line, Tumor (PMID 39674444)
- the compound results in decreased cell-substrate adhesion, in Brain, Cell Line, Tumor (PMID 39674444)
- the compound results in decreased wound healing, spreading of cells, in Brain, Cell Line, Tumor (PMID 39674444)

Compound: 3,5-dihydroxy-4-methoxybenzyl alcohol (MeSH C000611248)
